3,8,9,10-tetrahydroxy-urolithin (cpd32895) in ModelSEED biochemistry

formula C13H7O6, charge -1, mass 260.203; SMILES O=c1oc2cc([O-])ccc2c2c(O)c(O)c(O)cc12; InChIKey LGXFTZDSEIQMMP-UHFFFAOYSA-M

Synonyms: urolithin M6

MetaCyc CPD-20713

Formed in:
- Donor-H2 + urolithin M5 <=> H2O + Acceptor + 3,8,9,10-tetrahydroxy-urolithin (rxn44572)
Consumed in:
- Donor-H2 + 3,8,9,10-tetrahydroxy-urolithin <=> H2O + Acceptor + urolithin M7 (rxn43965)
- Donor-H2 + 3,8,9,10-tetrahydroxy-urolithin <=> H2O + Acceptor + 3,8,9-trihydroxy-urolithin (rxn48014)